superpathway of bitter acids biosynthesis

Organisms with evidence: Humulus lupulus
Source: PlantCyc 17.0

Reaction steps:
[adlupulone and adhumulone biosynthesis]
1. ATP + 2-methylbutanoate + coenzyme A => pyrophosphate + AMP + (2S)-2-methylbutanoyl-CoA (EC 6.2.1.1; RXN-18448)
   enzyme: 2-methylbutanoate--CoA ligase [Humulus lupulus], encoded by CCL4; evidence: PMID 23300257. Note: Branched short-chain acyl-CoAs (isobutanoyl-CoA, 2-methylbutanoyl-CoA and isovaleryl-CoA), derived from the degradation of branched-chain amino acids, are essential building blocks for the biosynthesis of bitter acids in the glandular trichomes of hops. The CCL4 gene encodes a carboxyl CoA ligase that specifically utilizes isobutanoate and 2-methylbutanoate. It is expressed strongly in glandular trichomes and localized to the cytoplasm. Over-expression of the gene with the VPS gene (encoding 2-acylphloroglucinol synthase) in yeast in the presence of isobutanoate and 2-methylbutanoate led to significant production of the acylphloroglucinols phlorisobutanophenone and phlormethylbutanophenone, respectively, both of which are direct precursors for bitter acid biosynthesis.
2. (2S)-2-methylbutanoyl-CoA + malonyl-CoA + H+ => phlormethylbutanophenone + CO2 + coenzyme A (EC 2.3.1.156; RXN-18439)
   enzyme: phlormethylbutanophenone synthase [Humulus lupulus], gene not recorded; evidence: PMID 10336650, 11272819, 15170123. Note: An enzyme was isolated from the glands of hop (Humulus lupulus) inflorescences and cones. This enzyme was purified to homogeneity and shown to catalyze the formation of phlorisovalerophenone and phlorisobutyrophenone from the condensation of malonyl-CoA with isovaleryl-CoA and isobutyryl-CoA, respectively. Although the enzyme can use both substrates as starter molecules, it does show a preference for isovaleryl-CoA. A more recent study also showed that the condensation of malonyl-CoA with isovaleryl-CoA also led to the formation of 6-isobutyl-4-hydroxy-2-pyrone, and 6-(4-methyl-2-oxopentyl)-4-hydroxy-2-pyrone. Additionally, when p-coumaryl-CoA is used as start substrate instead of isovaleryl-CoA, the enzyme was also shown to produce 4-coumaroyltriacetate lactone. Although the initial study describing the enzyme did provide a partial protein sequence, it is only in a later study that the gene encoding the enzyme was isolated. The enzyme appears to be formed of a homodimer.
3. prenyl pyrophosphate + phlormethylbutanophenone => pyrophosphate + 4-prenylphlormethylbutanophenone + H+ (EC 2.5.1.136; RXN-18442)
   enzyme: phlormethylbutanophenone dimethylallyltransferase [Humulus lupulus], encoded by PT1L. Note: Using protein extracts from Humulus lupulus flowers and cones, the sequential prenylation of phlorisobutanophenone was demonstrated. This compound is first prenylation to form 4-prenylphlorisobutyrophenone which is further prenylated to produce deoxycohumulone. To this day, it remains uncertain whether the two sequential prenylation reactions are catalyzed by a single or two different prenyltransferases. Interestingly, compared to other prenyltransferases, hop prenyltransferases are soluble rather than microsomal. Using protein extracts from Humulus lupulus flowers and cones, the sequential prenylation of phlorisovalerophenone was demonstrated. This compound is first prenylation to form 4-prenylphlorisovalerophenone which is further prenylated to produce deoxyhumulone. To this day, it remains uncertain whether the two sequential prenylation reactions are catalyzed by a single or two different prenyltransferases. Interestingly, compared to other prenyltransferases, hop prenyltransferases are soluble rather than microsomal.
4. prenyl pyrophosphate + 4-prenylphlormethylbutanophenone => pyrophosphate + deoxyadlupulone (EC 2.5.1.137; RXN-18445)
   enzyme: 4-prenylphlormethylbutanophenone 6-prenyltransferase [Humulus lupulus], encoded by PT2. Note: Using protein extracts from Humulus lupulus flowers and cones, the sequential prenylation of phlorisovalerophenone was demonstrated. This compound is first prenylation to form 4-prenylphlorisovalerophenone which is further prenylated to produce deoxyhumulone. To this day, it remains uncertain whether the two sequential prenylation reactions are catalyzed by a single or two different prenyltransferases. Interestingly, compared to other prenyltransferases, hop prenyltransferases are soluble rather than microsomal. Using protein extracts from Humulus lupulus flowers and cones, the sequential prenylation of phlorisobutanophenone was demonstrated. This compound is first prenylation to form 4-prenylphlorisobutyrophenone which is further prenylated to produce deoxycohumulone. To this day, it remains uncertain whether the two sequential prenylation reactions are catalyzed by a single or two different prenyltransferases. Interestingly, compared to other prenyltransferases, hop prenyltransferases are soluble rather than microsomal.
5. deoxyadlupulone + dioxygen + a reduced two electron carrier => adhumulone + H2O + an oxidized electron carrier (EC 1.14.99.M4; RXN-18452)
   enzyme: deoxyadhumulone hydroxylase [Humulus lupulus], gene not recorded. Note: This protein has not been purified. In fact, the exact nature of the 'factor' allowing for the conversion of deoxyhumulone into humulone has not been irrevocably established but several characteristics suggest it is a protein (e.g. loss of activity after prolonged storage and heating, solubilization in protein fraction after size exclusion, optimum at 25-30 degree C and pH 7 ).
6. prenyl pyrophosphate + deoxyadlupulone => pyrophosphate + adlupulone (EC 2.5.1.137; RXN-18450)
   enzyme: deoxyadlupulone 6-prenyltransferase [Humulus lupulus], encoded by PT2. Note: Using protein extracts from Humulus lupulus flowers and cones, the sequential prenylation of phlorisovalerophenone was demonstrated. This compound is first prenylation to form 4-prenylphlorisovalerophenone which is further prenylated to produce deoxyhumulone. To this day, it remains uncertain whether the two sequential prenylation reactions are catalyzed by a single or two different prenyltransferases. Interestingly, compared to other prenyltransferases, hop prenyltransferases are soluble rather than microsomal. Using protein extracts from Humulus lupulus flowers and cones, the sequential prenylation of phlorisobutanophenone was demonstrated. This compound is first prenylation to form 4-prenylphlorisobutyrophenone which is further prenylated to produce deoxycohumulone. To this day, it remains uncertain whether the two sequential prenylation reactions are catalyzed by a single or two different prenyltransferases. Interestingly, compared to other prenyltransferases, hop prenyltransferases are soluble rather than microsomal.
   follows step 4
[lupulone and humulone biosynthesis]
7. ATP + 3-methylbutanoate + coenzyme A => pyrophosphate + AMP + 3-methylbutanoyl-CoA (EC 6.2.1.1; RXN-18446)
   no enzyme is linked to this step in the database
8. 3-methylbutanoyl-CoA + malonyl-CoA + H+ => phlorisovalerophenone + CO2 + coenzyme A (EC 2.3.1.156; 2.3.1.156-RXN)
   enzyme: isovaleryl-CoA synthase [Hypericum calycinum], gene not recorded; located in cytoplasm; evidence: PMID 15652570. Note: Isobutyrophenone synthase enzyme activity was detected in Cell free extracts from H.calycinum cell cultures incubated with isobutyryl-CoA and malonyl-CoA resulted in the formation of phlorisobutyrophenone. The enzymatic product was identified by HPLC and GC-MS. This enzyme catalyzes the skeleton of hyperforin by a condenzation reaction of one molecule of isobutyryl-CoA with 3 molecules of malonyl-CoA to the product phlorisobutyrophenone.
   enzyme: phlorisovalerophenone synthase [Humulus lupulus], encoded by CHS; evidence: PMID 15170123. Note: The Humulus lupulus gene CHS_H1 was isolated from the cone of hop plants. The gene was heterologously expressed in E. coli. In the presence of p-coumaryl-CoA, the enzyme produced 4-coumaroyltriacetate lactone, bis-noryangonin and (2S)-naringenin (which is reported to be produced both spontaneously or via enzymatic conversion [PMID 15170123]). When isovaleryl-CoA is used as start substrate instead of p-coumaryl-CoA, CHS_H1 was shown to produce not only phlorisovalerophenone but also 6-isobutyl-4-hydroxy-2-pyrone, and 6-(4-methyl-2-oxopentyl)-4-hydroxy-2-pyrone. It is important to note however that, although substantial amounts of 6-isobutyl-4-hydroxy-2-pyrone have been detected in the in vitro experiments, this existence of this compound in the hop cone or beer has not been reported, thereby raising the question as to whether it might be an experimental artifact.
   enzyme: phlorisovalerophenone synthase [Humulus lupulus], gene not recorded; evidence: PMID 10336650, 11272819, 15170123. Note: An enzyme was isolated from the glands of hop (Humulus lupulus) inflorescences and cones. This enzyme was purified to homogeneity and shown to catalyze the formation of phlorisovalerophenone and phlorisobutyrophenone from the condensation of malonyl-CoA with isovaleryl-CoA and isobutyryl-CoA, respectively. Although the enzyme can use both substrates as starter molecules, it does show a preference for isovaleryl-CoA. A more recent study also showed that the condensation of malonyl-CoA with isovaleryl-CoA also led to the formation of 6-isobutyl-4-hydroxy-2-pyrone, and 6-(4-methyl-2-oxopentyl)-4-hydroxy-2-pyrone. Additionally, when p-coumaryl-CoA is used as start substrate instead of isovaleryl-CoA, the enzyme was also shown to produce 4-coumaroyltriacetate lactone. Although the initial study describing the enzyme did provide a partial protein sequence, it is only in a later study that the gene encoding the enzyme was isolated. The enzyme appears to be formed of a homodimer.
9. phlorisovalerophenone + prenyl pyrophosphate => 4-prenylphlorisovalerophenone + pyrophosphate (EC 2.5.1.136; RXN-7811)
   enzyme: phlorisovalerophenone dimethylallyltransferase [Hypericum perforatum], gene not recorded; activated by Fe2+; evidence: PMID 15649510. Note: Prenyltransferase activty was detected in cell cultures of Hypericum calycinum, this enzyme is the one that catalyzes the first prenylation step in hyperforin biosynthesis. The enzyme is soluble and dependent on divalent cation, particularly Fe2+. DMAPP was the preferred prenyl donor and the acceptor being phlorisobutyrophenone, the formation of hyperforins was preceded by increase in dimethylallyltransferase activtity and the specific acivity maximum being 3.6 ukat/ks of protein.
   enzyme: prenyltransferase [Humulus lupulus], encoded by PT1L. Note: Using protein extracts from Humulus lupulus flowers and cones, the sequential prenylation of phlorisobutanophenone was demonstrated. This compound is first prenylation to form 4-prenylphlorisobutyrophenone which is further prenylated to produce deoxycohumulone. To this day, it remains uncertain whether the two sequential prenylation reactions are catalyzed by a single or two different prenyltransferases. Interestingly, compared to other prenyltransferases, hop prenyltransferases are soluble rather than microsomal. Using protein extracts from Humulus lupulus flowers and cones, the sequential prenylation of phlorisovalerophenone was demonstrated. This compound is first prenylation to form 4-prenylphlorisovalerophenone which is further prenylated to produce deoxyhumulone. To this day, it remains uncertain whether the two sequential prenylation reactions are catalyzed by a single or two different prenyltransferases. Interestingly, compared to other prenyltransferases, hop prenyltransferases are soluble rather than microsomal.
10. 4-prenylphlorisovalerophenone + prenyl pyrophosphate => deoxyhumulone + pyrophosphate (EC 2.5.1.137; RXN-7810)
   enzyme: prenyltransferase [Humulus lupulus], encoded by PT2. Note: Using protein extracts from Humulus lupulus flowers and cones, the sequential prenylation of phlorisovalerophenone was demonstrated. This compound is first prenylation to form 4-prenylphlorisovalerophenone which is further prenylated to produce deoxyhumulone. To this day, it remains uncertain whether the two sequential prenylation reactions are catalyzed by a single or two different prenyltransferases. Interestingly, compared to other prenyltransferases, hop prenyltransferases are soluble rather than microsomal. Using protein extracts from Humulus lupulus flowers and cones, the sequential prenylation of phlorisobutanophenone was demonstrated. This compound is first prenylation to form 4-prenylphlorisobutyrophenone which is further prenylated to produce deoxycohumulone. To this day, it remains uncertain whether the two sequential prenylation reactions are catalyzed by a single or two different prenyltransferases. Interestingly, compared to other prenyltransferases, hop prenyltransferases are soluble rather than microsomal.
11. prenyl pyrophosphate + deoxyhumulone => pyrophosphate + lupulone (EC 2.5.1.137; RXN-18441)
   enzyme: deoxyhumulone 6-prenyltransferase [Humulus lupulus], encoded by PT2. Note: Using protein extracts from Humulus lupulus flowers and cones, the sequential prenylation of phlorisovalerophenone was demonstrated. This compound is first prenylation to form 4-prenylphlorisovalerophenone which is further prenylated to produce deoxyhumulone. To this day, it remains uncertain whether the two sequential prenylation reactions are catalyzed by a single or two different prenyltransferases. Interestingly, compared to other prenyltransferases, hop prenyltransferases are soluble rather than microsomal. Using protein extracts from Humulus lupulus flowers and cones, the sequential prenylation of phlorisobutanophenone was demonstrated. This compound is first prenylation to form 4-prenylphlorisobutyrophenone which is further prenylated to produce deoxycohumulone. To this day, it remains uncertain whether the two sequential prenylation reactions are catalyzed by a single or two different prenyltransferases. Interestingly, compared to other prenyltransferases, hop prenyltransferases are soluble rather than microsomal.
12. deoxyhumulone + dioxygen + a reduced two electron carrier => humulone + H2O + an oxidized electron carrier (EC 1.14.99; RXN-7807)
   enzyme: deoxyhumulone oxidase [Humulus lupulus], gene not recorded. Note: This protein has not been purified. In fact, the exact nature of the 'factor' allowing for the conversion of deoxyhumulone into humulone has not been irrevocably established but several characteristics suggest it is a protein (e.g. loss of activity after prolonged storage and heating, solubilization in protein fraction after size exclusion, optimum at 25-30 degree C and pH 7 ).
   follows step 10
[colupulone and cohumulone biosynthesis]
13. H+ + malonyl-CoA + isobutanoyl-CoA => phlorisobutanophenone + CO2 + coenzyme A (EC 2.3.1.156; RXN-7805)
   enzyme: isobutyrophenone synthase [Hypericum calycinum], gene not recorded; located in cytoplasm; evidence: PMID 15652570. Note: Isobutyrophenone synthase enzyme activity was detected in Cell free extracts from H.calycinum cell cultures incubated with isobutyryl-CoA and malonyl-CoA resulted in the formation of phlorisobutyrophenone. The enzymatic product was identified by HPLC and GC-MS. This enzyme catalyzes the skeleton of hyperforin by a condenzation reaction of one molecule of isobutyryl-CoA with 3 molecules of malonyl-CoA to the product phlorisobutyrophenone.
   enzyme: phlorisobutyrophenone synthase [Humulus lupulus], gene not recorded; evidence: PMID 10336650, 11272819, 15170123. Note: An enzyme was isolated from the glands of hop (Humulus lupulus) inflorescences and cones. This enzyme was purified to homogeneity and shown to catalyze the formation of phlorisovalerophenone and phlorisobutyrophenone from the condensation of malonyl-CoA with isovaleryl-CoA and isobutyryl-CoA, respectively. Although the enzyme can use both substrates as starter molecules, it does show a preference for isovaleryl-CoA. A more recent study also showed that the condensation of malonyl-CoA with isovaleryl-CoA also led to the formation of 6-isobutyl-4-hydroxy-2-pyrone, and 6-(4-methyl-2-oxopentyl)-4-hydroxy-2-pyrone. Additionally, when p-coumaryl-CoA is used as start substrate instead of isovaleryl-CoA, the enzyme was also shown to produce 4-coumaroyltriacetate lactone. Although the initial study describing the enzyme did provide a partial protein sequence, it is only in a later study that the gene encoding the enzyme was isolated. The enzyme appears to be formed of a homodimer.
14. phlorisobutanophenone + prenyl pyrophosphate => 4-prenylphlorisobutyrophenone + pyrophosphate (EC 2.5.1.136; RXN-7812)
   enzyme: phlorisobutyrophenone dimethylallyltransferase [Hypericum perforatum], gene not recorded; activated by Fe2+; evidence: PMID 15649510. Note: Prenyltransferase activty was detected in cell cultures of Hypericum calycinum, this enzyme is the one that catalyzes the first prenylation step in hyperforin biosynthesis. The enzyme is soluble and dependent on divalent cation, particularly Fe2+. DMAPP was the preferred prenyl donor and the acceptor being phlorisobutyrophenone, the formation of hyperforins was preceded by increase in dimethylallyltransferase activtity and the specific acivity maximum being 3.6 ukat/ks of protein.
   enzyme: prenyltransferase [Humulus lupulus], encoded by PT1L. Note: Using protein extracts from Humulus lupulus flowers and cones, the sequential prenylation of phlorisobutanophenone was demonstrated. This compound is first prenylation to form 4-prenylphlorisobutyrophenone which is further prenylated to produce deoxycohumulone. To this day, it remains uncertain whether the two sequential prenylation reactions are catalyzed by a single or two different prenyltransferases. Interestingly, compared to other prenyltransferases, hop prenyltransferases are soluble rather than microsomal. Using protein extracts from Humulus lupulus flowers and cones, the sequential prenylation of phlorisovalerophenone was demonstrated. This compound is first prenylation to form 4-prenylphlorisovalerophenone which is further prenylated to produce deoxyhumulone. To this day, it remains uncertain whether the two sequential prenylation reactions are catalyzed by a single or two different prenyltransferases. Interestingly, compared to other prenyltransferases, hop prenyltransferases are soluble rather than microsomal.
15. 4-prenylphlorisobutyrophenone + prenyl pyrophosphate => deoxycohumulone + pyrophosphate (EC 2.5.1.137; RXN-7813)
   enzyme: prenyltransferase [Humulus lupulus], encoded by PT2. Note: Using protein extracts from Humulus lupulus flowers and cones, the sequential prenylation of phlorisovalerophenone was demonstrated. This compound is first prenylation to form 4-prenylphlorisovalerophenone which is further prenylated to produce deoxyhumulone. To this day, it remains uncertain whether the two sequential prenylation reactions are catalyzed by a single or two different prenyltransferases. Interestingly, compared to other prenyltransferases, hop prenyltransferases are soluble rather than microsomal. Using protein extracts from Humulus lupulus flowers and cones, the sequential prenylation of phlorisobutanophenone was demonstrated. This compound is first prenylation to form 4-prenylphlorisobutyrophenone which is further prenylated to produce deoxycohumulone. To this day, it remains uncertain whether the two sequential prenylation reactions are catalyzed by a single or two different prenyltransferases. Interestingly, compared to other prenyltransferases, hop prenyltransferases are soluble rather than microsomal.
16. prenyl pyrophosphate + deoxycohumulone => pyrophosphate + colupulone (EC 2.5.1.137; RXN-18449)
   enzyme: deoxycohumulone 6-prenyltransferase [Humulus lupulus], encoded by PT2. Note: Using protein extracts from Humulus lupulus flowers and cones, the sequential prenylation of phlorisovalerophenone was demonstrated. This compound is first prenylation to form 4-prenylphlorisovalerophenone which is further prenylated to produce deoxyhumulone. To this day, it remains uncertain whether the two sequential prenylation reactions are catalyzed by a single or two different prenyltransferases. Interestingly, compared to other prenyltransferases, hop prenyltransferases are soluble rather than microsomal. Using protein extracts from Humulus lupulus flowers and cones, the sequential prenylation of phlorisobutanophenone was demonstrated. This compound is first prenylation to form 4-prenylphlorisobutyrophenone which is further prenylated to produce deoxycohumulone. To this day, it remains uncertain whether the two sequential prenylation reactions are catalyzed by a single or two different prenyltransferases. Interestingly, compared to other prenyltransferases, hop prenyltransferases are soluble rather than microsomal.
17. deoxycohumulone + dioxygen + a reduced two electron carrier => cohumulone + H2O + an oxidized electron carrier (EC 1.14.99; RXN-7809)
   enzyme: deoxycohumulone hydroxylase [Humulus lupulus], gene not recorded. Note: This protein has not been purified. In fact, the exact nature of the 'factor' allowing for the conversion of deoxyhumulone into humulone has not been irrevocably established but several characteristics suggest it is a protein (e.g. loss of activity after prolonged storage and heating, solubilization in protein fraction after size exclusion, optimum at 25-30 degree C and pH 7 ).
   follows step 15
18. ATP + isobutanoate + coenzyme A => pyrophosphate + AMP + isobutanoyl-CoA (EC 6.2.1.1; RXN-18447)
   enzyme: isobutanoate--CoA ligase [Humulus lupulus], encoded by CCL4; evidence: PMID 23300257. Note: Branched short-chain acyl-CoAs (isobutanoyl-CoA, 2-methylbutanoyl-CoA and isovaleryl-CoA), derived from the degradation of branched-chain amino acids, are essential building blocks for the biosynthesis of bitter acids in the glandular trichomes of hops. The CCL4 gene encodes a carboxyl CoA ligase that specifically utilizes isobutanoate and 2-methylbutanoate. It is expressed strongly in glandular trichomes and localized to the cytoplasm. Over-expression of the gene with the VPS gene (encoding 2-acylphloroglucinol synthase) in yeast in the presence of isobutanoate and 2-methylbutanoate led to significant production of the acylphloroglucinols phlorisobutanophenone and phlormethylbutanophenone, respectively, both of which are direct precursors for bitter acid biosynthesis.

Genes (4): CCL4, PT1L, PT2, CHS

Identifier: PWY-5134
Pathway class: Metabolic Clusters; Terpenophenolic Biosynthesis
Sub-pathways: adlupulone and adhumulone biosynthesis; lupulone and humulone biosynthesis; colupulone and cohumulone biosynthesis
Linked pathways: malonyl-CoA -> fatty acid biosynthesis initiation (type II)
References: PMID 10406953, 10336650, 15953717

Summary:
General Information: The ripe cones of the hop (Humulus lupulus) plant are covered with glandular hairs containing a mixture of essential oil and bitter acids. These compounds are important, not only for the beer brewing industry by contributing to the final aroma and taste of beer, but also for their antimicrobial, antifungal and antifeedant activities. The bitter acids consist of the so-called α- and β-acids. The former group is of particular importance for the brewing industry as they are transformed into iso-α-acids, such as iso-humulone and iso-cohumulone, during the brewing process, which are involved in the bitter taste of beer [PMID 15953717]. The super-pathway described here shows the biosynthesis of two α-acids: humulone and cohumulone.
